Organism: Arabidopsis thaliana
EC: 4.3.1.19
Copies in the complex: 4

Reactions catalysed:
L-Threonine => Hydrogen Ion + Water +  (2Z)-2-aminobut-2-enoate

Function:
Catalyzes the formation of alpha-ketobutyrate from threonine in a two-step reaction. The first step is a dehydration of threonine, followed by rehydration and liberation of ammonia.

Enzyme or complex: threonine deaminase (Threonine dehydratase biosynthetic, chloroplastic, OMR1, UniProt Q9ZSS6)